# peptide-O-fucosyltransferase
KEGG ortholog K09669
Symbol: FUT10, POFUT3
EC: 2.4.1.221

## Pathways
* Other types of O-glycan biosynthesis (map00514)

## Functional classification
* KEGG Orthology (KO) > Brite Hierarchies > Protein families: metabolism > Glycosyltransferases
* Glycosyltransferases > Glycan extension > N-Glycan

## Genes in model organisms
* Homo sapiens (human): POFUT3
* Mus musculus (house mouse): Pofut3
* Drosophila melanogaster (fruit fly): FucTB
* Rattus norvegicus (rat): Pofut3
* Danio rerio (zebrafish): pofut3

## Cross-references
* CAZy: GT10
